Compound: N,N-Dihydroxy-L-tyrosine
KEGG compound C15503

Properties:
- Formula: C9H11NO5
- Exact mass: 213.0637
- Mol weight: 213.19

Reactions:
- N-Hydroxy-L-tyrosine + Oxygen + [Reduced NADPH---hemoprotein reductase] <=> N,N-Dihydroxy-L-tyrosine + [Oxidized NADPH---hemoprotein reductase] + H2O (R04460, EC 1.14.14.36)
- N,N-Dihydroxy-L-tyrosine <=> (E)-4-Hydroxyphenylacetaldehyde oxime + CO2 + H2O (R07190, EC 1.14.14.36)

Pathways:
- Cyanoamino acid metabolism (map00460)
- Metabolic pathways (map01100)
- Biosynthesis of secondary metabolites (map01110)

Modules:
- Cyanogenic glycoside biosynthesis, tyrosine => dhurrin (M00369)

Cross-references:
- PubChem: 17396495
- ChEBI: 12532
- NIKKAJI: J2.794.788C
